Increase, Inflammation leads to Epithelial Mesenchymal Transition
Key event relationship 1724, AOP-Wiki
Upstream event: Increase, Inflammation
Downstream event: Epithelial Mesenchymal Transition

Part of:
- Peroxisome proliferator-activated receptors γ inactivation leading to lung fibrosis (AOP 206)
- α-diketone-induced bronchiolitis obliterans (AOP 280)

Description:
The inflammatory reactions initiated by the damaged airway epithelium might stimulate the transition of fibroblasts present in the underlying mesenchymal tissue to myofibroblasts.

Biological plausibility:
Fibroblast to myofibroblast transition might represent an alternative way, besides EMT, to close wounds in the epithelial layer. Under the influence of inflammatory signals, fibroblast present in the mesenchymal tissue beneath the damage epithelium might be stimulated to differentiate into myofibroblasts. Especially in regions of the airways that became completely denuded from an epithelial layer this might form an alternative for EMT to repair the wound in the epithelium.

Empirical evidence:
Studying airway fibroblasts in vitro, myofibroblast transdifferentiation in response to TGF-beta1 signaling was observed, evidenced by increased alpha-smooth muscle actin mRNA and protein expression (Ramirez et al. 2006).

Uncertainties and inconsistencies:
Both the transition of epithelial cells to mesenchymal cells as well as the transition of mesenchymal fibroblasts to myofibroblast are possible mechanisms leading to dysregulated repair of damage airway epithelium. At present it is unclear which transition is the most prominent.

References:
Ramirez, A. M., Shen, Z., Ritzenthaler, J. D., & Roman, J. (2006). Myofibroblast Transdifferentiation in Obliterative Bronchiolitis: TGF-β Signaling Through Smad3-Dependent and -Independent Pathways. American Journal of Transplantation, 6(9), 2080–2088. https://doi.org/10.1111/j.1600-6143.2006.01430.x